CABP1: pathway-derived functional interactions
Reactome functional interaction network. Organism: Homo sapiens.

- CABP1 acts on [activation] CACNA1D, CACNA2D2, CACNB2.
- CABP1 is functionally linked, without direction, to [same reaction] CABP2.